Organism: Rattus norvegicus (Rat)

Member: Beta-ureidopropionase, gene Upb1, UniProt Q03248, EC 3.5.1.6
  3-(carbamoylamino)propanoate + H2O + 2 H(+) = beta-alanine + NH4(+) + CO2 [RHEA:11184] PMID:1536562, PMID:8449931
  3-(carbamoylamino)-2-methylpropanoate + H2O + 2 H(+) = (R)-3-amino-2-methylpropanoate + NH4(+) + CO2 [RHEA:37339]
  Regulation: Allosteric enzyme with positive cooperativity toward the substrate N-carbamoyl-beta-alanine at low substrate concentrations (below 12 nM). Displays no cooperativity at substrate levels above 12 nM.
  Location: Cytoplasm
  Evidence for the pathway: experimental (PMID:1536562, PMID:8449931)

Pathway: pyrimidine nucleotide metabolism (nucleotide metabolism) in Rattus norvegicus (Rat).
